Propanoate metabolism in Saccharomyces cerevisiae S288C
Subsystem of Smallbone2013 - Yeast metabolic model with linlog rate law (BioModels BIOMD0000000471), a genome-scale metabolic model of Saccharomyces cerevisiae S288C. It holds 1 reaction.
The model assigns no subsystems; reactions are grouped by the KEGG pathway of their KEGG reaction, so a group may be only a fragment of its pathway.

1. acetyl-Coa carboxylase
   acetyl-CoA + ATP + bicarbonate <=> ADP + malonyl-CoA + phosphate  (cell)
   KEGG R00742